Key pathways interacting with theMEP pathway in chloroplast
Alternative Carbon Sources for Isoprene Emission. Vinícius Fernandes de Souza, et al. Trends Plant Sci. 2018 Dec;23(12):1081-1101. PMC6354897, F1

Synthesis of major plant volatile isoprenoids, isoprene and monoterpenes, occurs via the 2-C-methyl-D-erythritol 4-phosphate (MEP) pathway in chloroplast, however other multiple biosynthetic pathways can contribute carbon intermediates to MEP pathway. Due to the compartmental nature of the chloroplast metabolism and cytosol, the intermediate exchange among different pathways is hampered. The key pathways interacting with the MEP pathway are Carbon 1 (C1) metabolic pathway, oxidative pentose pathway, Calvin-Benson (CB) cycle, shikimate pathway, cytosolic glycolysis and mevalonate (MVA) pathway. Potential exchange of intermediates through the plastid membrane is also shown, as well as intermediate carbon partitioning. In addition, biosynthesis of different classes of isoprenoids formed from the same five carbon (C5) precursors in both compartments is shown. Solid-line arrows indicate carbon flow from extra-chloroplast intermediate molecules and exchange of carbon intermediates between the compartments. The inhibitors of the MVA and MEP pathway are shown in red. Fosmidomycin (FMS) inhibits DXR, the enzyme responsible for the formation of MEP from DXP in the MEP pathway [,]. Bisphosphonates (BP) inhibitors (e.g. alendronate and zoledronate) are used to inhibit prenyltransferases reactions, suppressing the formation of isoprenoids formed from GDP in chloroplast and cytosol [,]. The lovastatin (LOV) (also referred to as mevinolin), is a specific inhibitor of HMGR in the MVA pathway [,,]. Abbreviations: Metabolites: CDP-ME, 4-(cytidine 5’-diphospho)-2-C-methyl-D-erythritol; CDP-ME2P, 2-Phospho-4-(cytidine 5’-diphospho)-2-C-methyl-D-erythritol; DMADP, dimethylallyl diphosphate; E4-P; erythrose 4-phosphate; FDP, farnesyl diphosphate (FDP; C15); GDP, geranyl diphosphate (GDP, C10); geranylgeranyl diphosphate (GGDP, C20); G6P, glucose 6-phosphate; G3-P, glyceraldehydes-3-phosphate; HCO3-, bicarbonate ion; HMBDP, 1-Hydroxy-2-methylbut-2-enyl-butenyl 4-diphosphate; HMG-CoA, 3-hydroxy-3-methyl-glutaryl-coenzyme A; IDP, isopentenyl diphosphate; MEP, 2-C-methyl-D-erythritol 4-phosphate; ME-cDP, 2-C-methyl-D-erythritol 2,4-cyclodiphosphate; OAA, oxaloacetate; PEP, phosphoenolpyruvate; 2-PGA, 2- phosphoglycerate; 3-PGA, 3-phosphoglycerate; RuBP, ribulose-1,5-bisphosphate; Ru5-P, Ribulose 5-phosphate. Enzymes: CMK, 4-(cytidine 5’-diphospho)-2-C-methyl-D-erythritol kinase; DXS, 1-Deoxy-D xylulose 5-phosphate synthase; DXR, 1-Deoxy-D-xylulose 5-phosphate reductoisomerase; HDR, 4-Hydroxy-3-methylbut-2-enyl-diphosphate reductase; HMGR, 3-hydroxy-3-methyl-glutaryl-coenzyme A reductase; IDI, isopentenyl diphosphate isomerase; IspS, isoprene synthase; MCT, 2-C-methyl-D-erythritol 4-phosphate cytidylyltransferase; MDS, 2-C-methyl-D-erythritol 2,4-cyclodiphosphate synthase. Cofactors: ADP, adenosine diphosphate; ATP, adenosine triphosphate; CTP, cytidine triphosphate; NADH, nicotinamide adenine dinucleotide (form reduced); NAD+, nicotinamide adenine dinucleotide (form oxidized); NADPH, nicotinamide adenine dinucleotide phosphate (form reduced); NADP+, nicotinamide adenine dinucleotide phosphate (form oxidized). Additional abbreviations: Fd; ferredoxin-dependent reaction; PPi; pyrophosphate.

Automatic matches of the figure's words to Homo sapiens gene names (unchecked): LOX, CS, C2
